MNXR195112: reaction in the MetaNetX namespace

Reaction: SepRS (MNXM1137438) + Sep-tRNA(Cys) (MNXM1137439) = Enzyme-ligand complex (MNXM162296)
Not balanced or not checked.
Compounds:
- SepRS (MNXM1137438; sabiorkM:32079)
- Sep-tRNA(Cys) (MNXM1137439; sabiorkM:32080)
- Enzyme-ligand complex (MNXM162296; sabiorkM:29030)

The same reaction in each source database:
- SABIO-RK 15723: SepRS + Sep-tRNA(Cys) = Enzyme-ligand complex
